Fatty acid biosynthesis in Ruegeria sp. (strain TM1040) (Silicibacter sp.)

Class: Lipid metabolism

Member: Acyl carrier protein, gene acpP (TM1040_1052), UniProt Q1GHT1
  Location: Cytoplasm
  Function: Carrier of the growing fatty acid chain in fatty acid biosynthesis.
  Evidence for the pathway: by sequence model
Member: Beta-ketoacyl-[acyl-carrier-protein] synthase III, gene fabH (TM1040_0914), UniProt Q1GI69, EC 2.3.1.180
  malonyl-[ACP] + acetyl-CoA + H(+) = 3-oxobutanoyl-[ACP] + CO2 + CoA [RHEA:12080]
  Location: Cytoplasm
  Function: Catalyzes the condensation reaction of fatty acid synthesis by the addition to an acyl acceptor of two carbons from malonyl-ACP. Catalyzes the first condensation reaction which initiates fatty acid synthesis and may therefore play a role in governing the total rate of fatty acid production. Possesses both acetoacetyl-ACP synthase and acetyl transacylase activities. Its substrate specificity determines the biosynthesis of branched-chain and/or straight-chain of fatty acids.
  Evidence for the pathway: by sequence model
